Pathway: menaquinone biosynthesis
Organism: Brucella suis biovar 1 (strain 1330)

Class: Quinol/quinone metabolism

Sub-pathway: menaquinol from 1,4-dihydroxy-2-naphthoate
Step 2 of 2: Ubiquinone/menaquinone biosynthesis C-methyltransferase UbiE, gene ubiE (BRA1066), UniProt Q8FUZ3, EC 2.1.1.163, 2.1.1.201
  a 2-demethylmenaquinol + S-adenosyl-L-methionine = a menaquinol + S-adenosyl-L-homocysteine + H(+) [RHEA:42640]
  a 2-methoxy-6-(all-trans-polyprenyl)benzene-1,4-diol + S-adenosyl-L-methionine = a 5-methoxy-2-methyl-3-(all-trans-polyprenyl)benzene-1,4-diol + S-adenosyl-L-homocysteine + H(+) [RHEA:28286]
  Function: Methyltransferase required for the conversion of demethylmenaquinol (DMKH2) to menaquinol (MKH2) and the conversion of 2-polyprenyl-6-methoxy-1,4-benzoquinol (DDMQH2) to 2-polyprenyl-3-methyl-6-methoxy-1,4-benzoquinol (DMQH2).
  Evidence for the pathway: by sequence model
